HS3ST3B1 (Homo sapiens): relations recorded in Comparative Toxicogenomics Database
Pathway Commons computed the links between genes from records about chemicals. Many just mean that two genes share a chemical or a treatment in the cited papers.

HS3ST3B1 has its expression controlled by NOG [PMID 27188386].
HS3ST3B1 is affected by (+)-catechin [PMID 24763279]; 17beta-estradiol [PMID 20660070, 31614463]; 2,2',4,4'-Tetrabromodiphenyl ether [PMID 19095052]; 4,4'-sulfonyldiphenol [PMID 31601247]; BKM120 [PMID 36139627]; CGP 52608 [PMID 28238834]; Lactic Acid [PMID 30851411]; N(alpha)-methyl-L-tryptophan [PMID 31054353]; N-methyl-4-phenylpyridinium [PMID 24810058]; S-(1,2-dichlorovinyl)-L-cysteine [PMID 35811015]; aflatoxin B1 [PMID 27153756]; all-trans-retinoic acid [PMID 33167477]; aristolochic acid A [PMID 33212167]; arsenite(3-) [PMID 23974009]; benzo[a]pyrene [PMID 26238291, 27901495, 30157460]; benzo[a]pyrene diol epoxide I [PMID 20382639]; benzo[e]pyrene [PMID 30157460]; bisphenol F [PMID 31601247]; cisplatin [PMID 27594783]; diazinon [PMID 22964155]; dicrotophos [PMID 28302478]; dorsomorphin [PMID 27188386]; doxorubicin [PMID 29803840]; entinostat [PMID 26272509, 27188386]; formaldehyde [PMID 20655997].
HS3ST3B1 is affected by fulvestrant [PMID 31601247]; irinotecan [PMID 18927307]; lead(0) [PMID 37386098]; leflunomide [PMID 28988120]; lipopolysaccharide [PMID 35811015]; mercury dibromide [PMID 26272509, 27188386]; methapyrilene [PMID 30157460]; methylmercury chloride [PMID 28001369]; nickel atom [PMID 24768652, 25583101]; p-chloromercuribenzoic acid [PMID 26272509, 27188386]; panobinostat [PMID 26272509, 27188386]; paracetamol [PMID 21420995]; permethrin [PMID 37047231]; phenylmercury acetate [PMID 26272509, 27188386]; progesterone [PMID 20660070]; resorcinol [PMID 22623647]; silicon dioxide [PMID 25895662]; sodium arsenite [PMID 17879257]; sotorasib [PMID 36139627]; trametinib [PMID 36139627]; trichostatin A [PMID 24935251, 26272509, 27188386]; triclosan [PMID 30510588]; urethane [PMID 28818685]; valproic acid [PMID 23179753, 24383497, 24935251, 26272509, 27188386, 28001369]; vorinostat [PMID 27188386].
HS3ST3B1 is affected by zoledronic acid [PMID 20977926].
HS3ST3B1 is in a complex with RORA.